Uric Acid
Danio rerio, Comparative Toxicogenomics Database, MeSH D014527

Effects on cell and tissue processes:
- [[Cadmium co-treated with [Polyvinyl Chloride results in increased abundance of Microplastics]] affects metabolic process] which results in decreased abundance of Uric Acid, in Intestines (PMID 39288879)
- [[Polypropylenes results in increased abundance of Microplastics] which affects metabolic process] which results in decreased abundance of Uric Acid, in Intestines (PMID 39288879)
